Pathway figure: Non-linearity of Metabolic Pathways Critically Influences the Choice of Machine Learning Model
Paper: Non-linearity of Metabolic Pathways Critically Influences the Choice of Machine Learning Model. Ophélie Lo-Thong-Viramoutou, et al. Front Artif Intell. 2022;5:744755. PMC9226554, F3

Caption: Overview of the three metabolic pathways modeled with machine learning methods. (A) Lower part of E. histolytica glycolysis pathway with pyruvate (Pyr) formation from 3- phosphoglycerate (3PG). The L-lactate (Lac) formation (dashed lines) is not part of the natural pathway; however, lactate dehydrogenase (LDH) has been added in order to experimentally follow the final flux and establish a quasi-steady-state to Lac (Moreno-Sánchez et al., ). Metabolite inhibitions are represented in red. PGAM, 3-phosphoglycerate mutase; 2PG, 2-phosphoglycerate; ENO, enolase; PEP, phosphoenolpyruvate; PPDK, pyruvate phosphate dikinase. (B) Tryparedoxin-dependent hydroperoxide detoxification pathway in Trypanosoma cruzi (González-Chávez et al., ). Reduction of cumene hydroperoxide (CumOOH) is assessed here. TryR, trypanothione reductase; T(SH)2, trypanothione; TS2, trypanothione disulfide; TXNox/red, oxidized/reduced tryparedoxin; TXNPxox/red, oxidized/reduced tryparedoxin peroxidase. (C) Simplified representation of the industrial-scale penicillin fermentation process of Penicillium chrysogenum. The bioreactor parameters represented here are those that will be of interest in this study. See a more detailed scheme in the work of Goldrick et al. (). Experimental details for (A,B) are provided in section Material and Methods.
